# isftu1 transposase
KEGG ortholog K01152
Symbol: isftu1
